A biochemical reaction

[Equation]
L-Phenylalanine + H2O + NAD+ <=> Phenylpyruvate + Ammonia + NADH + H+

[Compounds]
- H2O (C00001, H2O)
- NAD+ (C00003, C21H28N7O14P2)
- NADH (C00004, C21H29N7O14P2)
- Ammonia (C00014, NH3)
- L-Phenylalanine (C00079, C9H11NO2)
- H+ (C00080, H)
- Phenylpyruvate (C00166, C9H8O3)

[Substrate-product pairs]
- NAD+ / NADH (RC00001)
- L-Phenylalanine / Phenylpyruvate (RC00006)

[Pathways]
- Phenylalanine metabolism (map00360)
- Phenylalanine, tyrosine and tryptophan biosynthesis (map00400)
- Metabolic pathways (map01100)
- Biosynthesis of secondary metabolites (map01110)

The reaction described above: L-phenylalanine:NAD+ oxidoreductase (deaminating)
KEGG reaction R00688

[Enzymes]
- phenylalanine dehydrogenase (EC 1.4.1.20)

[Orthologs]
- phenylalanine dehydrogenase (pdh, K00270)

[Cross-references]
- RHEA: 21411
